Source: MetaCyc pathway diagram

Processes:
1. H2 + NADP+ <=> H+ + NADPH
   catalysed by: NADP-dependent hydrogenase (HndA, HndD, HndB, HndC); hydrogenase (HydA, HydD) (needs or is activated by FAD)

The pathway described above is: hydrogen production IV

Identifier: PWY-6765
